MNXR196682: reaction in the MetaNetX namespace

Reaction: ent-kaur-15-en-17-oate (MNXM1365609) + O2 (MNXM735438) = ent-kaur-15-en-19-al-17-oate (MNXM1365613) + H2O (WATER)
Mass and charge balanced.

The same reaction in each source database:
- ModelSEED rxn46216: O2 + ent-kaur-15-en-17-oate = H2O + ent-kaur-15-en-19-al-17-oate
